Ligand: TRH
Organism: Homo sapiens
Protein name: Pro-thyrotropin-releasing hormone

Receptors in cell-cell communication lists:
- TRHR (Thyrotropin-releasing hormone receptor): listed by Baccin 2019 (via LIANA), CellChatDB (via LIANA), CellChatDB v2, CellPhoneDB (via LIANA), CellPhoneDB v5, CellTalkDB, Cellinker (via LIANA), ConnectomeDB2025, EMBRACE (via LIANA), HPMR (via LIANA), LIANA consensus, LRdb, NeuronChatDB, NicheNet v1, NicheNet v2, OmniPath ligrecextra, Pavlicev 2017, Qiao 2014, Ramilowski 2015, connectomeDB2020, iTALK; TRH signalling; secreted signaling; KEGG: hsa04080; ligand-receptor; Neuropeptide; secreted ligand; inferred from the human pair; literature supported; stimulation; PMID 9794253, 2175902, 15117874, 27515033
- ADRA1A (Alpha-1A adrenergic receptor): listed by NicheNet v1; predicted
- ADRA1B (Alpha-1B adrenergic receptor): listed by NicheNet v1; predicted
- ADRA1D (Alpha-1D adrenergic receptor): listed by NicheNet v1; predicted
- AGTR1 (Type-1 angiotensin II receptor): listed by NicheNet v1; predicted
- AVPR1A (Vasopressin V1a receptor): listed by NicheNet v1; predicted
- AVPR1B (Vasopressin V1b receptor): listed by NicheNet v1; predicted
- BDKRB1 (B1 bradykinin receptor): listed by NicheNet v1; predicted
- BDKRB2 (B2 bradykinin receptor): listed by NicheNet v1; predicted
- CASR (Extracellular calcium-sensing receptor): listed by NicheNet v1; predicted
- CCKAR (Cholecystokinin receptor type A): listed by NicheNet v1; predicted
- CCKBR (Gastrin/cholecystokinin type B receptor): listed by NicheNet v1; predicted
- CHRM1 (Muscarinic acetylcholine receptor M1): listed by NicheNet v1; predicted
- CHRM3 (Muscarinic acetylcholine receptor M3): listed by NicheNet v1; predicted
- CHRM5 (Muscarinic acetylcholine receptor M5): listed by NicheNet v1; predicted
- CYSLTR1 (Cysteinyl leukotriene receptor 1): listed by NicheNet v1; predicted
- CYSLTR2 (Cysteinyl leukotriene receptor 2): listed by NicheNet v1; predicted
- EDNRA (Endothelin-1 receptor): listed by NicheNet v1; predicted
- EDNRB (Endothelin receptor type B): listed by NicheNet v1; predicted
- F2R (Proteinase-activated receptor 1): listed by NicheNet v1; predicted
- F2RL1 (Proteinase-activated receptor 2): listed by NicheNet v1; predicted
- F2RL2 (Proteinase-activated receptor 3): listed by NicheNet v1; predicted
- F2RL3 (Proteinase-activated receptor 4): listed by NicheNet v1; predicted
- FFAR1 (Free fatty acid receptor 1): listed by NicheNet v1; predicted
- FFAR2 (Free fatty acid receptor 2): listed by NicheNet v1; predicted
- FFAR3 (Free fatty acid receptor 3): listed by NicheNet v1; predicted
- FPR2 (N-formyl peptide receptor 2): listed by NicheNet v1; predicted
- GCGR (Glucagon receptor): listed by NicheNet v1; predicted
- GHSR (Growth hormone secretagogue receptor type 1): listed by NicheNet v1; predicted
- GNRHR (Gonadotropin-releasing hormone receptor): listed by NicheNet v1; predicted
- GPR132 (Probable G protein-coupled receptor 132): listed by NicheNet v1; predicted
- GPR17 (Uracil nucleotide/cysteinyl leukotriene receptor): listed by NicheNet v1; predicted
- GPR4 (G protein-coupled receptor 4): listed by NicheNet v1; predicted
- GPR65 (G protein-coupled receptor 65): listed by NicheNet v1; predicted
- GPR68 (G protein-coupled receptor 68): listed by NicheNet v1; predicted
- GPRC6A (G protein-coupled receptor family C group 6 member A): listed by NicheNet v1; predicted
- GRM1 (Metabotropic glutamate receptor 1): listed by NicheNet v1; predicted
- GRM5 (Metabotropic glutamate receptor 5): listed by NicheNet v1; predicted
- GRPR (Gastrin-releasing peptide receptor): listed by NicheNet v1; predicted
- HCRTR1 (Orexin/Hypocretin receptor type 1): listed by NicheNet v1; predicted
- HCRTR2 (Orexin receptor type 2): listed by NicheNet v1; predicted
- HRH1 (Histamine H1 receptor): listed by NicheNet v1; predicted
- HTR2A (5-hydroxytryptamine receptor 2A): listed by NicheNet v1; predicted
- HTR2B (5-hydroxytryptamine receptor 2B): listed by NicheNet v1; predicted
- HTR2C (5-hydroxytryptamine receptor 2C): listed by NicheNet v1; predicted
- KISS1R (KiSS-1 receptor): listed by NicheNet v1; predicted
- LPAR1 (Lysophosphatidic acid receptor 1): listed by NicheNet v1; predicted
- LPAR2 (Lysophosphatidic acid receptor 2): listed by NicheNet v1; predicted
- LPAR3 (Lysophosphatidic acid receptor 3): listed by NicheNet v1; predicted
- LPAR4 (Lysophosphatidic acid receptor 4): listed by NicheNet v1; predicted
- LPAR5 (Lysophosphatidic acid receptor 5): listed by NicheNet v1; predicted
- LPAR6 (Lysophosphatidic acid receptor 6): listed by NicheNet v1; predicted
- LTB4R (Leukotriene B4 receptor 1): listed by NicheNet v1; predicted
- LTB4R2 (Leukotriene B4 receptor 2): listed by NicheNet v1; predicted
- MCHR1 (Melanin-concentrating hormone receptor 1): listed by NicheNet v1; predicted
- NMBR (Neuromedin-B receptor): listed by NicheNet v1; predicted
- NMUR1 (Neuromedin-U receptor 1): listed by NicheNet v1; predicted
- NMUR2 (Neuromedin-U receptor 2): listed by NicheNet v1; predicted
- NPFFR1 (Neuropeptide FF receptor 1): listed by NicheNet v1; predicted
- NPFFR2 (Neuropeptide FF receptor 2): listed by NicheNet v1; predicted
- NPSR1 (Neuropeptide S receptor): listed by NicheNet v1; predicted
- NTSR1 (Neurotensin receptor type 1): listed by NicheNet v1; predicted
- NTSR2 (Neurotensin receptor type 2): listed by NicheNet v1; predicted
- OPN4 (Melanopsin): listed by NicheNet v1; predicted
- OXTR (Oxytocin receptor): listed by NicheNet v1; predicted
- P2RY1 (P2Y purinoceptor 1): listed by NicheNet v1; predicted
- P2RY10 (Putative P2Y purinoceptor 10): listed by NicheNet v1; predicted
- P2RY2 (P2Y purinoceptor 2): listed by NicheNet v1; predicted
- P2RY6 (P2Y purinoceptor 6): listed by NicheNet v1; predicted
- PROKR1 (Prokineticin receptor 1): listed by NicheNet v1; predicted
- PROKR2 (Prokineticin receptor 2): listed by NicheNet v1; predicted
- PTAFR (Platelet-activating factor receptor): listed by NicheNet v1; predicted
- PTGER1 (Prostaglandin E2 receptor EP1 subtype): listed by NicheNet v1; predicted
- PTGFR (Prostaglandin F2-alpha receptor): listed by NicheNet v1; predicted
- QRFPR (Pyroglutamylated RF-amide peptide receptor): listed by NicheNet v1; predicted
- TACR1 (Substance-P receptor): listed by NicheNet v1; predicted
- TACR2 (Substance-K receptor): listed by NicheNet v1; predicted
- TACR3 (Neuromedin-K receptor): listed by NicheNet v1; predicted
- TBXA2R (Thromboxane A2 receptor): listed by NicheNet v1; predicted
- UTS2R (Urotensin-2 receptor): listed by NicheNet v1; predicted
- XCR1 (Chemokine XC receptor 1): listed by NicheNet v1; predicted